MNXR159826: mannosyltransferase I LPS O6 antigen biosynthesis

Reaction: Mannosyl N acetylglucosamyl undecaprenyl diphosphate + GDP = GDP-alpha-D-mannose + Undecaprenyl diphospho N-acetyl-glucosamine
Not balanced or not checked.
Compounds:
- Mannosyl N acetylglucosamyl undecaprenyl diphosphate (MNXM1093339; biggM:magund)
- GDP (MNXM1103285; chebi:58189), C10H12N5O11P2, charge -3, SMILES NC1=NC2=C(N=CN2[C@@H]2O[C@H](COP(=O)([O-])OP(=O)([O-])[O-])[C@@H](O)[C@H]2O)C(=O)N1
- GDP-alpha-D-mannose (MNXM1104188; chebi:57527), C16H23N5O16P2, charge -2, SMILES NC1=NC2=C(N=CN2[C@@H]2O[C@H](COP(=O)([O-])OP(=O)([O-])O[C@H]3O[C@H](CO)[C@@H](O)[C@H](O)[C@@H]3O)[C@@H](O)[C@H]2O)C(=O)N1
- Undecaprenyl diphospho N-acetyl-glucosamine (MNXM1363753; biggM:unaga), C63H103NO12P2, charge -2, SMILES CC(=O)NC1C(OP(=O)([O-])OP(=O)([O-])OCC=C(C)CCC=C(C)CCC=C(C)CCC=C(C)CCC=C(C)CCC=C(C)CCC=C(C)CCC=C(C)CCC=C(C)CCC=C(C)CCC=C(C)C)OC(CO)C(O)C1O

The same reaction in each source database:
- BiGG O6MANT1 (mannosyltransferase I LPS O6 antigen biosynthesis): GDP C10H12N5O11P2 + Mannosyl N acetylglucosamyl undecaprenyl diphosphate C69H114NO17P2 = GDP-D-mannose + Undecaprenyl diphospho N-acetyl-glucosamine
